Transcriptome analysis confers a complex disease resistance network in wild rice Oryza meyeriana against Xanthomonas oryzae pv. oryzae
Transcriptome analysis confers a complex disease resistance network in wild rice Oryza meyeriana against Xanthomonas oryzae pv. oryzae. Xiao-Jie Cheng, et al. Sci Rep. 2016;6:38215. PMC5131272, Figure 2

. Key enzymes encoded by the differentially expressed genes (DEGs) involved in the plant-pathogen interaction pathway enriched by KEGG analysis.

Text mining of the figure suggests these Homo sapiens genes: KRIT1, BCR, TRAP1, HSP90AB1, RPS2, NOS1, SUGT1, NOS3, MAP3K1, RPS5, HSP90B1, NOS2
